D-ribitol-5-phosphate cytidylyltransferase (gene CRPPA, UniProt A0JPF9, HMDBP14164); also called 2-C-methyl-D-erythritol 4-phosphate cytidylyltransferase-like protein, Isoprenoid synthase domain-containing protein

Organism: Danio rerio
EC: 2.7.7.40
Specific function: Cytidylyltransferase required for protein O-linked mannosylation (PubMed:22522421). Catalyzes the formation of CDP-ribitol nucleotide sugar from D-ribitol 5-phosphate (By similarity). CDP-ribitol is a substrate of FKTN during the biosynthesis of the phosphorylated O-mannosyl trisaccharide (N-acetylgalactosamine-beta-3-N-acetylglucosamine-beta-4-(phosphate-6-)mannose), a carbohydrate structure present in alpha-dystroglycan (DAG1), which is required for binding laminin G-like domain-containing extracellular proteins with high affinity (By similarity). Shows activity toward other pentose phosphate sugars and mediates formation of CDP-ribulose or CDP-ribose using CTP and ribulose-5-phosphate or ribose-5-phosphate, respectively (By similarity). Not Involved in dolichol production (By similarity).
Domains: IspD (PF01128), ISPD_C (PF18706)

Pathways
Mannose type O-glycan biosynthesis (map00515); Pentose and glucuronate interconversions (map00040); protein glycosylation

Associated metabolites
ribose-5-phosphate

Gene Ontology
Biological process: isoprenoid biosynthetic process; protein O-linked mannosylation; brain morphogenesis; muscle fiber development; regulation of protein glycosylation
Cellular component: cytosol
Molecular function: protein homodimerization activity; cytidylyltransferase activity; D-ribitol-5-phosphate cytidylyltransferase activity

References
PMID 23594743, PMID 22522421